# prephenate decarboxylase
KEGG ortholog K19546
Symbol: bacA
EC: 4.1.1.100

Reactions catalysed
* Prephenate <=> 3-[(4R)-4-Hydroxycyclohexa-1,5-dien-1-yl]-2-oxopropanoate + CO2 (R10934)

Pathways
* Biosynthesis of various antibiotics (map00998)
* Metabolic pathways (map01100)
* Biosynthesis of secondary metabolites (map01110)

Modules
* Bacilysin biosynthesis, prephenate => bacilysin (M00787)

Functional classification
* Enzymes > 4. Lyases > 4.1  Carbon-carbon lyases > 4.1.1  Carboxy-lyases > 4.1.1.100  prephenate decarboxylase

Genes in model organisms
* Bacillus subtilis subsp. subtilis 168: bacA

Cross-references
* COG: COG0077

References
* Mahlstedt SA and Walsh CT. Investigation of anticapsin biosynthesis reveals a four-enzyme pathway to tetrahydrotyrosine in Bacillus subtilis. Biochemistry 49:912-23 (2010) doi:10.1021/bi9021186
* Ozcengiz G and Ogulur I. Biochemistry, genetics and regulation of bacilysin biosynthesis and its significance more than an antibiotic. N Biotechnol 32:612-9 (2015) doi:10.1016/j.nbt.2015.01.006
